H2AZ1: pathway-derived functional interactions
Reactome functional interaction network. Organism: Homo sapiens.

- H2AZ1 is acted on by [expression control] TAF1.